(S)-Hydroxydecanoyl-CoA (cpd03118) in ModelSEED biochemistry

formula C31H50N7O18P3S, charge -4, mass 934.0; SMILES CCCCCCC[C@H](O)CC(=O)SCCNC(=O)CCNC(=O)[C@H](O)C(C)(C)COP(=O)([O-])OP(=O)([O-])OC[C@H]1O[C@@H](n2cnc3c(N)ncnc32)[C@H](O)[C@@H]1OP(=O)([O-])[O-]; InChIKey HIVSMYZAMUNFKZ-PNPVFPMQSA-J

Synonyms: (3S)-hydroxydecanoyl-CoA; (S)-3-hydroxydecanoyl-CoA; (S)-3-Hydroxydecanoyl-CoA; 3'-phosphonatoadenosine 5'-{3-[(3R)-3-hydroxy-4-({3-[(2-{[(3S)-3-hydroxydecanoyl]sulfanyl}ethyl)amino]-3-oxopropyl}amino)-2,2-dimethyl-4-oxobutyl] diphosphate}

KEGG C05264; MetaCyc CPD0-2244; ChEBI 62616; BiGG 3hdcoa

Formed in:
- CoA + (R)-3-Hydroxydecanoyl-[acyl-carrier protein] <=> (S)-Hydroxydecanoyl-CoA + ACP (rxn13902)
- (S)-Hydroxydecanoyl-CoA [inside] <=> (S)-Hydroxydecanoyl-CoA [outside] (rxn31577)
Consumed in:
- NAD + (S)-Hydroxydecanoyl-CoA <=> NADH + H+ + 3-Oxodecanoyl-CoA (rxn03244, EC 1.1.1.211, 1.1.1.35)
- (S)-Hydroxydecanoyl-CoA <=> H2O + (2E)-Decenoyl-CoA (rxn03245, EC 4.2.1.17, 4.2.1.74)
- 2 (S)-Hydroxydecanoyl-CoA <=> CoA + beta-hydroxydecanoyl-beta-hydroxydecanoyl-S-CoA (rxn13888)